Reaction: L-alanine + L-histidine + L-glutamine = Histidyl-Glutaminyl-Alanine + 2 H2O
Mass and charge balanced.
Compounds:
- L-alanine (MNXM1105732; chebi:57972), C3H7NO2, charge 0, SMILES C[C@H]([NH3+])C(=O)[O-]
- L-histidine (MNXM1107769; chebi:57595), C6H9N3O2, charge 0, SMILES [NH3+][C@@H](CC1=CNC=N1)C(=O)[O-]
- L-glutamine (MNXM37; chebi:58359), C5H10N2O3, charge 0, SMILES NC(=O)CC[C@H]([NH3+])C(=O)[O-]
- Histidyl-Glutaminyl-Alanine (MNXM744738; biggM:hisglnala), C14H22N6O5, charge 0, SMILES C[C@@H](NC(=O)[C@H](CCC(N)=O)NC(=O)[C@H](N)CC1=CNC=N1)C(=O)O
- H2O (WATER; mnx:WATER), H2O, charge 0, SMILES [H]O[H]

The same reaction in each source database:
- BiGG: L-Alanine + L-Glutamine + L-Histidine = 2 H2O H2O + Histidyl-Glutaminyl-Alanine
- VMH: 2 Water + Histidyl-Glutaminyl-Alanine => L-alanine + L-glutamine + L-histidine

Names: Metabolism (Formation/Degradation) of HisGlnAla

Source identifiers: BiGG HISGLNALAr, VMH HISGLNALAr
MetaNetX MNXR158193
